D-gluconate (Homo sapiens): relations recorded in HumanCyc
These relations were computed from reaction records, so a cited paper may support only one of the underlying steps.

D-gluconate is produced from D-glucono-1,5-lactone.
D-gluconate is used to produce 6-phosphonatooxy-D-gluconate [PMID 10978316].